p53 pathway feedback loops 2
Source: PANTHER, through Pathway Commons. Organism: Homo sapiens.
Genes (37): AKT1, AKT2, AKT3, CCNA1, CCNA2, CCNE1, CCNG1, CDK2, CDKN1A, CTNNB1, MAPK11, MAPK12, MAPK13, MAPK14, PDPK1, PIK3C2A, PIK3C2B, PIK3C2G, PIK3C3, PIK3CA, PIK3CB, PIK3CD, PIK3CG, PIK3R1, PIK3R2, PIK3R3, PIK3R5, PPP2CA, PPP2CB, PTEN, RB1, RBL1, SIAH1, TP53, TP63, TP73, TPTE
Small molecules (2): 1-phosphatidyl-1D-myo-inositol 3,4,5-trisphosphate; 1-phosphatidyl-1D-myo-inositol 4,5-bisphosphate
The pairs below are inferred automatically from reactions and complexes. Any citations are for those, not for the pair itself.

Relations between its molecules:
- 1-phosphatidyl-1D-myo-inositol 3,4,5-trisphosphate affects PDPK1 [PMID 17373657, 17988211, 18226095].
- CCNE1 changes the state of RB1 [PMID 1826560, 1828392, 1828393, 1828394, 8246996, 8413249 and 18 more].
- CDK2 changes the state of RB1 [PMID 1756735, 1826560, 1828392, 1828393, 1828394, 8242749 and 227 more].
- PDPK1 changes the state of AKT1 [PMID 7637810, 8524413, 8617294, 8978681, 9065430, 9094314 and 1405 more]; AKT2 [PMID 7637810, 8524413, 8978681, 9065430, 9094314, 9109420 and 33 more]; AKT3 [PMID 7637810, 9512493, 9736715, 10208883, 11406365, 12167717 and 22 more].
- SIAH1 changes the state of CTNNB1 [PMID 16735606].
- CCNE1 controls phosphorylation of RB1 [PMID 10499802, 11433299, 16360038]; RBL1.
- CDK2 controls phosphorylation of RB1 [PMID 1756735, 8242749, 8626527, 9003781, 9010227, 9139732 and 207 more]; RBL1 [PMID 11884610, 12006580, 17495531, 19276368, 19362540, 20815410 and 16 more].
- MAPK11 controls phosphorylation of TP53 [PMID 10212189, 10747897, 17254968]; TP63; TP73 [PMID 11840343, 15184504].
- MAPK12 controls phosphorylation of TP53 [PMID 9372954, 9744860, 10202145, 10581258, 10656795, 11101524 and 31 more]; TP63, TP73.
- MAPK13 controls phosphorylation of TP53, TP63, TP73.
- MAPK14 controls phosphorylation of TP53 [PMID 1406679, 8327466, 9363941, 9372954, 9733515, 9744860 and 452 more]; TP63 [PMID 22617229, 23166821, 23420876, 27251275, 30301786, 34761935 and 1 more]; TP73 [PMID 11840343, 15184504].
- PDPK1 controls phosphorylation of AKT1 [PMID 7637810, 8524413, 8617294, 8978681, 9065430, 9094314 and 1399 more]; AKT2 [PMID 8524413, 8978681, 9065430, 9094314, 9109420, 9228007 and 27 more]; AKT3 [PMID 9512493, 10208883, 11406365, 12169433, 15456405, 15734146 and 16 more].
- 1-phosphatidyl-1D-myo-inositol 3,4,5-trisphosphate is consumed under control of PIK3C2A, PIK3C2B, PIK3C2G, PIK3C3, PIK3CG, PIK3R1, PIK3R2, PIK3R3, PIK3R5, TPTE; PIK3CA, PIK3CB, PIK3CD [PMID 15653324, 15734146, 16307172, 17373657, 17641274, 18226095 and 1 more]; PTEN [PMID 9593664, 15653324, 15734146, 16307172, 17373657, 17641274 and 2 more].
- 1-phosphatidyl-1D-myo-inositol 3,4,5-trisphosphate is used to produce 1-phosphatidyl-1D-myo-inositol 4,5-bisphosphate [PMID 15653324, 15734146, 16307172, 16899554, 17364197, 17373657 and 6 more].
- Each of PIK3C2A, PIK3C2B, PIK3C2G, PIK3C3, PIK3CG, PIK3R1, PIK3R2, PIK3R3, PIK3R5, TPTE controls production of 1-phosphatidyl-1D-myo-inositol 4,5-bisphosphate.
- Each of PIK3CA, PIK3CB, PIK3CD controls production of 1-phosphatidyl-1D-myo-inositol 4,5-bisphosphate [PMID 15653324, 15734146, 16307172, 17373657, 17641274, 18226095 and 1 more].
- PTEN controls production of 1-phosphatidyl-1D-myo-inositol 4,5-bisphosphate [PMID 9593664, 15653324, 15734146, 16307172, 17373657, 17641274 and 2 more].
- Found in complexes with one another: PIK3C2A, PIK3CA.
- Found in complexes with one another: PIK3C2B, PIK3CA.
- Found in complexes with one another: PIK3C2G, PIK3CA.
- Found in complexes with one another: PIK3C3, PIK3CA.
- Found in complexes with one another: PIK3CA, PIK3CB.
- Found in complexes with one another: PIK3CA, PIK3CD.
- Found in complexes with one another: PIK3CA, PIK3CG.
- Found in complexes with one another: PIK3CA, PIK3R1 [PMID 10372961, 10508235, 11114738, 13678960, 14681455, 15689573 and 7 more].
- Found in complexes with one another: PIK3CA, PIK3R2 [PMID 10372961, 10508235, 14681455, 15996891, 16307172, 16621671 and 4 more].
- Found in complexes with one another: PIK3CA, PIK3R3 [PMID 14681455, 20379207, 22402981, 24587488].
- Found in complexes with one another: PIK3CA, PIK3R5.
- Found in complexes with one another: CCNE1, CDK2, CDKN1A [PMID 7903056, 8560263, 14681455, 15838514, 17409098].
- Found in complexes with one another: CCNA1, CDK2 [PMID 7969176, 14681455].
- Found in complexes with one another: CCNA2, CDK2 [PMID 8475101, 12006500, 14681455, 16009130].
- Found in complexes with one another: CCNG1, PPP2CA.
- Found in complexes with one another: CCNG1, PPP2CB.